Reaction: ATP + Myosin <-> ADP + Myosin phosphate (SABIO-RK)

Homo sapiens: non-specific serine/threonine protein kinase (EC 2.7.11.1), DAPK3 (O43293). Source: Novel ZIP kinase isoform lacks leucine zipper (PMID 17126281).
  - Myosin + ATP => ADP + Myosin phosphate; tissue bladder; recombinant; pH 7.5, 25 °C; Vmax 4.133e-06 mol s^-1 g^-1, concentration(ATP) 0.0002 M, Km(Myosin) 1.2e-05 M, concentration(unknown compound) 0.004 to 0.02 mg/ml, concentration(Myosin) 0 to 1.25e-05 M
  - ATP + Myosin => ADP + Myosin phosphate; tissue bladder; recombinant; pH 7.5, 25 °C; Vmax 2e-06 mol s^-1 g^-1, concentration(ATP) 0.0002 M, Km(Myosin) 6.2e-06 M, concentration(unknown compound) 0.004 to 0.02 mg/ml, concentration(Myosin) 0 to 1.25e-05 M